Compound: Validone
KEGG compound C21371

[Properties]
  Formula: C7H12O5
  Exact mass: 176.0685
  Mol weight: 176.17

[Reactions]
  ATP + Validone <=> ADP + Validone 7-phosphate (R11406, EC 2.7.1.214)

[Cross-references]
  PubChem: 319902601
